EC 4.2.3.144: geranyllinalool synthase (BRENDA)
Reaction: geranylgeranyl diphosphate + H2O = (E,E)-geranyllinalool + diphosphate
Class: Lyases > Carbon-oxygen lyases > Acting on phosphates
Synonyms: At1g61120, GES, GLS, terpene synthase TPS4, TPS04/GES, TPS2
MetaCyc pathways: (E,E)-4,8,12-trimethyltrideca-1,3,7,11-tetraene biosynthesis

Lee, S.; Badieyan, S.; Bevan, D.R.; Herde, M.; Gatz, C.; Tholl, D. Herbivore-induced and floral homoterpene volatiles are biosynthesized by a single P450 enzyme (CYP82G1) in Arabidopsis (2010), Proc. Natl. Acad. Sci. USA, 107, 21205-21210.
Organisms: Arabidopsis thaliana
Protein: GES (Q93YV0)
Expression: up-regulated (highly coordinated herbivore-induced expression of geranyllinalool synthase with CYP82G1 (At3g25180, a cytochrome P450 monooxygenase of the Arabidopsis CYP82 family, is responsible for the breakdown of the C20-precursor (E,E)-geranyllinalool to the insect-induced C16-homoterpene (E,E)-4,8,12-trimethyltrideca-1,3,7,11-tetraene (TMTT)) in leaves depending on the F-box protein COI-1)
Source tissue: leaf

Attaran, E.; Rostas, M.; Zeier, J. Pseudomonas syringae elicits emission of the terpenoid (E,E)-4,8,12-trimethyl-1,3,7,11-tridecatetraene in Arabidopsis leaves via jasmonate signaling and expression of the terpene synthase TPS4 (2008), Mol. Plant Microbe Interact., 21, 1482-1497.
Organisms: Arabidopsis thaliana, Arabidopsis thaliana Heynh.
Protein: GES (Q93YV0) [Arabidopsis thaliana, Arabidopsis thaliana Heynh.]
Function: malfunction (the tps4 knockout mutant completely lacks induced emission of 4,8,12-trimethyl-1,3,7,11-tridecatetraene but is capable of beta-ionone and alpha-farnesene production, demonstrating that TPS4 is specifically involved in 4,8,12-trimethyl-1,3,7,11-tridecatetraene formation) [Arabidopsis thaliana]; physiological function (the enzyme is specifically involved in 4,8,12-trimethyl-1,3,7,11-tridecatetraene (TMTT) formation. Induced TMTT production in Arabidopsis is a by-product of activated jasmonic acid signaling, rather than an effective defense response that contributes to resistance against Pseudomonas syringae) [Arabidopsis thaliana]
Expression: up-regulated (is expressed in response to Pseudomonas syringae inoculation or intoxication of Arabidopsis leaves with copper sulfate) [Arabidopsis thaliana]
Source tissue: leaf [Arabidopsis thaliana]
Names used: terpene synthase TPS4 [Arabidopsis thaliana]

Herde, M.; Gärtner, K.; Köllner, T.G.; Fode, B.; Boland, W.; Gershenzon, J.; Gatz, C.; Tholl, D. Identification and regulation of TPS04/GES, an Arabidopsis geranyllinalool synthase catalyzing the first step in the formation of the insect-induced volatile C16-homoterpene TMTT (2008), Plant Cell, 20, 1152-1168.
Organisms: Arabidopsis thaliana, Arabidopsis thaliana Columbia ecotype
Protein: GES (Q93YV0) [Arabidopsis thaliana, Arabidopsis thaliana Columbia ecotype]
Natural substrates and products: geranylgeranyl diphosphate + H2O -> (E,E)-geranyllinalool + diphosphate (the product (E,E)-geranyllinalool is a precursor to the volatile compound 4,8,12-trimethyl-1,3,7,11-tridecatetraene (TMTT) that is released by many plants in response to herbivory and may help to attract predators to combat the herbivores) [Arabidopsis thaliana, Arabidopsis thaliana Columbia ecotype]
Substrates and products: geranylgeranyl diphosphate + H2O -> (E,E)-geranyllinalool + diphosphate (no activity with geranyl diphosphate or farnesyl diphosphate) [Arabidopsis thaliana, Arabidopsis thaliana Columbia ecotype]
Metals and ions: Mg2+ (highest activity with 10 mM Mg2+) [Arabidopsis thaliana]
Function: malfunction (transgenic Arabidopsis lines carrying T-DNA insertions in the TPS04 locus are deficient in (E,E)-geranyllinalool and 4,8,12-trimethyl-1,3,7,11-tridecatetraene synthesis) [Arabidopsis thaliana]
Expression: up-regulated (transcription is upregulated under conditions that induce (E,E)-geranyllinalool and 4,8,12-trimethyltrideca-1,3,7,11-tetraene synthesis, including infestation of plants with larvae of the moth Plutella xylostella and treatment with the fungal peptide alamethicin or the octadecanoid mimic coronalon. Induction requires jasmonic acid but is independent from salicylic acid or ethylene) [Arabidopsis thaliana]
Localisation: the enzyme is not localized to the plastids [Arabidopsis thaliana]
Source tissue: leaf [Arabidopsis thaliana]
Cloning: expressed in Escherichia coli [Arabidopsis thaliana]
Names used: At1g61120 [Arabidopsis thaliana]; GES [Arabidopsis thaliana]; TPS04/GES [Arabidopsis thaliana]

Brillada, C.; Nishihara, M.; Shimoda, T.; Garms, S.; Boland, W.; Maffei, M.E.; Arimura, G. Metabolic engineering of the C16 homoterpene TMTT in Lotus japonicus through overexpression of (E,E)-geranyllinalool synthase attracts generalist and specialist predators in different manners (2013), New Phytol., 200, 1200-1211.
Organisms: Phaseolus lunatus
Protein: TPS2 (U5KL21)
Substrates and products: geranylgeranyl diphosphate + H2O -> (E,E)-geranyllinalool + diphosphate (product: additional products are + linalool + (E)-nerolidol. Products are precursors of (E,E)-4,8,12-trimethyltrideca-1,3,7,11-tetraene)
Function: physiological function (contrary to wild-type, transgenic Lotus japonicus plants expressing isoform TPS2 produce (E,E)-geranyllinalool and (E,E)-4,8,12-trimethyltrideca-1,3,7,11-tetraene. Transgenic Nicotiana tabacum expressing isoform TPS2 produces (E,E)-geranyllinalool but not (E,E)-4,8,12-trimethyltrideca-1,3,7,11-tetraene. In olfactory assays, the generalist predatory mite Neoseiulus californicus but not the specialist Phytoseiulus persimilis is attracted to uninfested, transgenic Lotus japonicus plants expressing TPS2 over wild-type plants. The specialist Phytoseiulus persimilis is more strongly attracted by the transgenic plants infested with spider mites than by infested wild-type plants)
Application: agriculture (contrary to wild-type, transgenic Lotus japonicus plants expressing isoform TPS2 produce (E,E)-geranyllinalool and (E,E)-4,8,12-trimethyltrideca-1,3,7,11-tetraene. Transgenic Nicotiana tabacum expressing isoform TPS2 produces (E,E)-geranyllinalool but not (E,E)-4,8,12-trimethyltrideca-1,3,7,11-tetraene. In olfactory assays, the generalist predatory mite Neoseiulus californicus but not the specialist Phytoseiulus persimilis is attracted to uninfested, transgenic Lotus japonicus plants expressing TPS2 over wild-type plants. The specialist Phytoseiulus persimilis is more strongly attracted by the transgenic plants infested with spider mites than by infested wild-type plants)
Names used: TPS2

Falara, V.; Alba, J.M.; Kant, M.R.; Schuurink, R.C.; Pichersky, E. Geranyllinalool synthases in Solanaceae and other angiosperms constitute an ancient branch of diterpene synthases that are involved in the synthesis of defensive compounds (2014), Plant Physiol., 166, 428-441.
Organisms: Nicotiana attenuata, Solanum lycopersicum
Substrates and products: geranylgeranyl diphosphate + H2O -> (E,E)-geranyllinalool + diphosphate [Nicotiana attenuata]; geranylgeranyl diphosphate + H2O -> (E,E)-geranyllinalool + diphosphate (enzyme is 55fold more efficient with geranylgeranyl diphosphate than with farnesyl diphosphate. Reaction with farnesyl diphosphate yields nerolidol; product: single major product) [Solanum lycopersicum]
KM: 0.0187 mM for geranylgeranyl diphosphate (pH 7.0, temperature not specified in the publication) [Solanum lycopersicum]; 0.0315 mM for geranylgeranyl diphosphate (pH 7.0, temperature not specified in the publication) [Nicotiana attenuata]
kcat: 6.85 s-1 for geranylgeranyl diphosphate (pH 7.0, temperature not specified in the publication) [Solanum lycopersicum]; 7.53 s-1 for geranylgeranyl diphosphate (pH 7.0, temperature not specified in the publication) [Nicotiana attenuata]
kcat/KM: 0.24 mM-1 s-1 for geranylgeranyl diphosphate (pH 7.0, temperature not specified in the publication) [Nicotiana attenuata]; 0.37 mM-1 s-1 for geranylgeranyl diphosphate (pH 7.0, temperature not specified in the publication) [Solanum lycopersicum]
Expression: up-regulated (enzyme is not expressed in any tissue under normal growth but is induced in leaves by alamethicin and methyl jasmonate treatments) [Solanum lycopersicum]; up-regulated (in leaves, expression is induced by methyl jasmonate) [Nicotiana attenuata]
Source tissue: flower (constitutive expression) [Nicotiana attenuata]; leaf (constitutive expression) [Nicotiana attenuata]; leaf (not expressed under normal growth but induced by alamethicin and methyl jasmonate treatments) [Solanum lycopersicum]; enzyme is not expressed in any tissue under normal growth [Solanum lycopersicum]
Names used: GLS [Solanum lycopersicum, Nicotiana attenuata]

Falara, V.; Alba, J.; Kant, M.; Schuurink, R.; Pichersky, E. Geranyllinalool synthases in Solanaceae and other angiosperms constitute an ancient branch of diterpene synthases involved in the synthesis of defensive compounds (2014), Plant Physiol., 166, 428-441 .
Organisms: Nicotiana attenuata, Solanum lycopersicum
Protein: A0A088DC07 [Nicotiana attenuata]; LOC101262489 (K4BE78) [Solanum lycopersicum]
Natural substrates and products: (2E,6E)-farnesyl diphosphate + H2O -> (3S,6E)-nerolidol + diphosphate (reaction of EC 4.2.3.48) [Solanum lycopersicum]; geranylgeranyl diphosphate + H2O -> (6E,10E)-geranyllinalool + diphosphate [Solanum lycopersicum, Nicotiana attenuata]
Substrates and products: geranylgeranyl diphosphate + H2O -> (6E,10E)-geranyllinalool + diphosphate (preferred substrate) [Solanum lycopersicum]; enzyme NaGLS is not active with geranyl diphosphate and farnesyl diphosphate, GC-MS analysis of compounds [Nicotiana attenuata]; enzyme SlTPS46 shows no activity with geranyl diphospate, GC-MS analysis of compounds [Solanum lycopersicum]
KM: 0.0187 mM for geranylgeranyl diphosphate (pH and temperature not specified in the publication) [Solanum lycopersicum]; 0.0315 mM for geranylgeranyl diphosphate (pH and temperature not specified in the publication) [Nicotiana attenuata]; 0.0637 mM for (2E,6E)-farnesyl diphosphate (pH and temperature not specified in the publication) [Solanum lycopersicum]
kcat: 0.43 s-1 for (2E,6E)-farnesyl diphosphate (pH and temperature not specified in the publication) [Solanum lycopersicum]; 6.85 s-1 for geranylgeranyl diphosphate (pH and temperature not specified in the publication) [Solanum lycopersicum]; 7.53 s-1 for geranylgeranyl diphosphate (pH and temperature not specified in the publication) [Nicotiana attenuata]
kcat/KM: 6.75 mM-1 s-1 for (2E,6E)-farnesyl diphosphate (pH and temperature not specified in the publication) [Solanum lycopersicum]; 239.05 mM-1 s-1 for geranylgeranyl diphosphate (pH and temperature not specified in the publication) [Nicotiana attenuata]; 366.3 mM-1 s-1 for geranylgeranyl diphosphate (pH and temperature not specified in the publication) [Solanum lycopersicum]
Function: evolution (SlGLS, NaGLS, AtGLSs, and several other GLSs come from different eudicot families and constitute a separate branch of the TPS-e/f clade that diverged from kaurene synthases, also in the TPS-e/f clade, before the gymnosperm-angiosperm split. The early divergence of this branch and the GLS activity of genes in this branch in diverse eudicot families suggest that GLS activity encoded by these genes predates the angiosperm-gymnosperm split) [Solanum lycopersicum, Nicotiana attenuata]; metabolism (the terpene synthase (TPS) catalyzes a two-step reaction in which carbocation formation of the C20 precursor geranylgeranyl diphosphate (GGPP) is followed by an allylic rearrangement that results in the production of the tertiary alcohol geranyllinalool, which is the precursor for biosynthesis of (E,E)-4,8,12-trimethyltrideca-1,3,7,11-tetraene, TMTT) [Solanum lycopersicum, Nicotiana attenuata]; physiological function (GC-MS analysis of terpene volatiles induced by alamethicin treatment, overview) [Solanum lycopersicum, Nicotiana attenuata]
Expression: down-regulated (suppression of the enzyme by methyl salicylate) [Solanum lycopersicum]; no induction of the enzyme by the defense-suppressing mite line Tetranycus evansi Vicosa-1 [Solanum lycopersicum]; up-regulated (NaGLS is expressed constitutively, but the gene NaTPS46 can be induced in leaves with methyl jasmonate) [Nicotiana attenuata]; up-regulated (TPS46 shows induction by alamethicin and methyljasmonate treatment, induction by defense-inducing spider mite line Tetranycus urticae Santpoort-2) [Solanum lycopersicum]
Source tissue: flower [Solanum lycopersicum]; fruit (green and red) [Solanum lycopersicum]; leaf [Nicotiana attenuata]; leaf (expression is higher in young leaves compared to old ones) [Solanum lycopersicum]; root [Solanum lycopersicum]; stem [Solanum lycopersicum]; trichome [Solanum lycopersicum]
Cloning: gene NaTPS46, DNA and amino acid sequence determination and analysis, sequence comparisons and phylogenetic tree, recombinant expression of N-terminally His-tagged enzyme in Escherichia coli [Nicotiana attenuata]; gene SlTPS46 encoding SlGLS, DNA and amino acid sequence determination and analysis, sequence comparisons and phylogenetic tree, recombinant expression of N-terminally His-tagged SlTPS46 in Escherichia coli [Solanum lycopersicum]
Purification: recombinant N-terminally His-tagged SlTPS46 from Escherichia coli by nickel affinity chromatography [Solanum lycopersicum]
Names used: 101262489 (gene name, UniProt) [Solanum lycopersicum]; geranyllinalool synthase [Solanum lycopersicum, Nicotiana attenuata]; GES (gene name, UniProt) [Nicotiana attenuata]; GLS [Solanum lycopersicum, Nicotiana attenuata]; cf. EC 4.2.3.48 [Solanum lycopersicum]; NaGLS [Nicotiana attenuata]; SlGLS [Solanum lycopersicum]; SlTPS46 [Solanum lycopersicum]; TPS-e/f [Solanum lycopersicum, Nicotiana attenuata]; TPS46 [Solanum lycopersicum, Nicotiana attenuata]

Yahyaa, M.; Matsuba, Y.; Brandt, W.; Doron-Faigenboim, A.; Bar, E.; McClain, A.; Davidovich-Rikanati, R.; Lewinsohn, E.; Pichersky, E.; Ibdah, M. Identification, functional characterization, and evolution of terpene synthases from a basal dicot (2015), Plant Physiol., 169, 1683-1697 .
Organisms: Laurus nobilis
Protein: A0A0H4U599
Natural substrates and products: geranylgeranyl diphosphate + H2O -> (6E,10E)-geranyllinalool + diphosphate
Substrates and products: (2E,6E)-farnesyl diphosphate + H2O -> trans-nerolidol + diphosphate; the partially purified LnTPS3 protein catalyzes the formation of geranyllinalool from geranylgeranyl diphosphate (GGPP) and trans-nerolidol from eeFPP, GC-MS analysis of reaction products. In absence of functional LnTPS3, no trans-geranyllinalool and trans-nerolidol synthase activities are detected. No activity with geranyl diphosphate
KM: 0.0305 mM for geranylgeranyl diphosphate (recombinant enzyme, pH 7.0, 30°C); 0.0434 mM for geranylgeranyl diphosphate (recombinant enzyme, pH 7.0, 30°C)
Function: evolution (geranyllinalool synthase activity is the likely ancestral function in angiosperms of genes belonging to an ancient TPS-e/f subclade that diverged from the kaurene synthase gene lineages before the split of angiosperms and gymnosperms. The geranyllinalool synthase subclade diverged from the rest of the TPS genes in clade e/f before the split of the gymnosperm and angiosperm lineages, enzymes encoded by genes in this subclade have only been characterized from eudicot species. Laurus nobilis also has a gene belonging to the geranyllinalool synthase subclade of TPS clade e/f and the enzyme encoded by this gene is an active geranyllinalool synthase. Geranyllinalool might have been one of the first specialized metabolites to have evolved from early stages in the evolution of the TPS gene family in plants. Phylogenetic analysis, unrooted tree); volatile profiles in leaves, flowers, fruits, and roots in male and female Laurus nobilis plants, overview. The biggest gender differences are observed in the flowers, where female flowers have predominantly monoterpenes as well as eugenol and methyleugenol, whereas male flowers contain mostly sesquiterpenes and benzaldehyde
Source tissue: flower; fruit; leaf; traces of geranylgeranyl diphosphate in all tissues, and small amounts of the C16-homoterpene 4,8,12-trimethyltridacan-1,3,7,11-tetraene (TMTT), which is derived from geranyllinalool; root
Subunits: x * 97700, about, sequence calculation
pH optimum: 7 (assay at)
Temperature optimum: 30 °C (assay at)
Organic solvents: Methanol (50% v/v inactivates the enzyme)
Cloning: gene LnTPS3, sequence comparisons and phylogenetic analysis, recombinant expression of His-tagged enzyme in Escherichia coli strain BL21(DE3) from expression vector pEXP5-CT/TOPO TA
Purification: recombinant His-tagged enzyme from Escherichia coli strain BL21(DE3) LnTPS3 does not bind to the nickel-agarose column, and is instead partially purified by anion exchange chromatography and desalting gel filtration to about 5% purity
Names used: GLS; LnTPS3